cinnamic acid
Mus musculus, Comparative Toxicogenomics Database, MeSH C029010

Cinnamic acid results in increased expression of mRNA:
- Il6, Pik3r1, Pparg, Slc2a4, Tnf (PMID 21870829)

Cinnamic acid results in decreased expression of mRNA:
- Hmgcr (PMID 21870829)

Interactions in context:
- cinnamic acid inhibits the reaction [Cyclophosphamide affects the activity of CAT protein] (PMID 22285266)
- cinnamic acid analog binds to and results in decreased activity of MMP2 protein (PMID 30048736)
- cinnamic acid analog binds to and results in decreased activity of MMP9 protein (PMID 30048736)
- [NR1I2 protein affects the susceptibility to Pregnenolone Carbonitrile] which affects the abundance of cinnamic acid (PMID 38971454)

Effects on cell and tissue processes:
- cinnamic acid analog results in decreased cell adhesion, in Skin, Cell Line, Tumor (PMID 30048736)
- cinnamic acid analog results in decreased cell growth, in NIH 3T3 Cells (PMID 30048736)
- cinnamic acid analog results in decreased cell migration, in Skin, Cell Line, Tumor (PMID 30048736)
- cinnamic acid analog results in decreased cell population proliferation, in Skin, Cell Line, Tumor (PMID 30048736)
- [Dextran Sulfate affects cinnamic acid metabolic process] which results in decreased abundance of cinnamic acid, in Testis (PMID 35093514)
